Ortholog: cytochrome aa3-600 menaquinol oxidase subunit III
KEGG ortholog K02828
Symbol: qoxC
EC: 7.1.1.5

[Reactions catalysed]
2 Menaquinol + Oxygen + n H+ <=> 2 Menaquinone + 2 H2O + n H+ (R09492)

[Pathways]
Oxidative phosphorylation (map00190)
Metabolic pathways (map01100)

[Modules]
Cytochrome aa3-600 menaquinol oxidase (M00416)

[Functional classification]
Enzymes > 7. Translocases > 7.1  Catalysing the translocation of protons > 7.1.1  Linked to oxidoreductase reactions > 7.1.1.5  menaquinol oxidase (H+-transporting)

[Genes in model organisms]
Bacillus subtilis subsp. subtilis 168: qoxC

[Cross-references]
COG: COG1845
GO: 0016676

[References]
Lemma E et al. Properties of the menaquinol oxidase (Qox) and of qox deletion mutants of Bacillus subtilis. Arch Microbiol 163:432-8 (1995) PMID:7575098
